Schema of deriving corneal cell phenotype from iPSCs
Corneal cell therapy: with iPSCs, it is no more a far-sight. Koushik Chakrabarty, et al. Stem Cell Res Ther. 2018;9:287. PMC6202849, F2

Schema of deriving corneal cell phenotype from iPSCs. Human iPSCs treated with competitors of activin, and nodal pathways result in the inhibition of SMAD signaling inducing neuroectodermal progenitor (NEP) fate by activation of Zic and Fox gene family. Subsequent directed differentiation of NEPs to corneal epithelial cells (CEPs) having expression of Pax6, ABCG2, p63, and cytokeratin 12 and 13 is done by inhibiting TGFβ and WNT signaling pathways. To obtain CSKs, iPSCs are at first directed towards NCC phenotype by inhibiting TGFβ and BMP4 signaling using SB431542 and Noggin respectively. NCCs can be differentiated to keratocan and ABCB5-positive CSKs by following a co-culture system involving PA6 stromal cells for SDIA or by following a more defined culture method utilizing the bFGF and ascorbic acid (ascorpate-2-phosphate, A-2-P) signaling pathway. ZO-1 and Na,K-ATPase-positive CEnCs (see references [, ] for hCEnC markers) can be differentiated from NCC following a sequential differentiation procedure where the NCCs are first treated with a GSK3b inhibitor to activate the WNT/β-catenin pathway followed by treatment with SB431542 to inhibit TGFβ-mediated SMAD signaling. RA promotes terminal CEnC differentiation inhibiting while ROCK inhibitor promotes survival and enhances functional properties of the CEnCS [, ]

Candidate Homo sapiens genes, from OCR of the figure and alias matching: SOX2, ABCG2, PAX6, NANOG, NODAL, BMP4, CSK, TFAP2A, PAX3, SOX9, SOX10, ABCB5
Candidate Mus musculus genes, from OCR of the figure and alias matching: Sox2, Abcg2, Pax6, Nanog, Nodal, Bmp4, Csk, Tfap2a, Pax3, Sox9, Sox10, Abcb5
